MNXR175527: naphthoquinone hydroxylase

Reaction: 3,5-Dihydroxy-1,4-naphthoquinone + Acceptor + H2O = juglone + a reduced two electron carrier + O2
Not balanced or not checked.
Compounds:
- 3,5-Dihydroxy-1,4-naphthoquinone (MNXM1369290; seedM:cpd02540), C10H5O4, charge -1, SMILES O=C1[CH-]C(=O)C2=CC=CC(O)=C2C1=O
- Acceptor (MNXM8975; keggC:C00028)
- H2O (WATER; mnx:WATER), H2O, charge 0, SMILES [H]O[H]
- juglone (MNXM3626; chebi:15794), C10H6O3, charge 0, SMILES O=C1C=CC(=O)C2=C(O)C=CC=C12
- a reduced two electron carrier (MNXM36; metacycM:Donor-H2), H4*, charge 0, SMILES [H][*]([H])([H])[H]
- O2 (MNXM735438; chebi:15379), O2, charge 0, SMILES O=O
EC numbers: 1.14.99.27 (Transferred entry: 1.17.3.4)

The same reaction in each source database:
- ModelSEED rxn19958 (naphthoquinone hydroxylase; 5-hydroxy-1,4-naphthoquinone,hydrogen-donor:oxygen oxidoreductase (3-hydroxylating); JUGLONE-3-MONOOXYGENASE-RXN.c; juglone 3-monooxygenase; juglone hydroxylase; naphthoquinone-hydroxylase): O2 + Juglone + Donor-H2 = H2O + H+ + 3,5-Dihydroxy-1,4-naphthoquinone + Acceptor
